Regulon: BglR regulon
Organism: Thermotoga sp. RQ2
Source: RegPrecise 3
Regulator type: Transcription factor
Regulation mode: repressor
Size: 9 genes in 1 operons
Method: comparative genomics reconstruction; positions are relative to the first gene's start codon
Biological process: Beta-glucosides utilization
Effector: Cellobiose
Regulator family: ROK
Regulator locus tag: TRQ2_0913
Regulog: BglR - Thermotogales

Regulated operons:
Operon bglR-bglE-bglF-bglG-bglK-bglL-TM0026-bglB-lamA
  Site: AATTTCTTTCTGAGGAAGATAGA at -45 (score 6.8)
  bglR (TRQ2_0913): Cellobiose-responsive regulator of beta-glucosides utilization, ROK family
  bglE (TRQ2_0914): Beta-glucoside ABC transport system, sugar-binding protein
  bglF (TRQ2_0915): Beta-glucoside ABC transport system, permease protein 1
  bglG (TRQ2_0916): Beta-glucoside ABC transport system, permease protein 2
  bglK (TRQ2_0917): Beta-glucoside ABC transport system, ATP-binding protein 1
  bglL (TRQ2_0918): Beta-glucoside ABC transport system, ATP-binding protein 2
  TM0026 (TRQ2_0919): Hypothetical protein TM0026, BglR regulon
  bglB (TRQ2_0920): Beta-glucosidase (EC 3.2.1.21)
  lamA (TRQ2_0921): Laminarinase (EC 3.2.1.39)
